Reaction: NADP+ + 3alpha,12alpha-Dihydroxy-5beta-cholanate <-> H+ + NADPH + 12alpha-Hydroxy-3-oxo-5beta-cholanate (SABIO-RK)

Clostridium perfringens: 3alpha-hydroxycholanate dehydrogenase (EC 1.1.1.52). Source: Degradation of steroids by intestinal bacteria. II. Enzymes catalysing the oxidoreduction of the 3 alpha-, 7 alpha- and 12 alpha-hydroxyl groups in cholic acid, and the dehydroxylation of the 7-hydroxyl group (PMID 4392598).
  NADP+ + 3alpha,12alpha-Dihydroxy-5beta-cholanate => 12alpha-Hydroxy-3-oxo-5beta-cholanate + NADPH + H+; rate law Michaelis-Menten; pH 8, 22 °C; Km(3alpha,12alpha-Dihydroxy-5beta-cholanate) 0.0007 M, concentration(3alpha,12alpha-Dihydroxy-5beta-cholanate) 4e-05 to 0.001 M, concentration(NADP+) 0.000267 M
Homo sapiens: 3alpha-hydroxysteroid dehydrogenase (B-specific) (EC 1.1.1.50), AKR1C4 (P17516). Source: Structural and functional comparison of two human liver dihydrodiol dehydrogenases associated with 3 alpha-hydroxysteroid dehydrogenase activity (PMID 1554355).
  3alpha,12alpha-Dihydroxy-5beta-cholanate + NADP+ => NADPH + H+ + 12alpha-Hydroxy-3-oxo-5beta-cholanate; tissue liver; rate law Michaelis-Menten; pH 7.4, 25 °C; Km(3alpha,12alpha-Dihydroxy-5beta-cholanate) 6.3e-06 M, concentration(NADP+) 0.00025 M, kcat 0.05167 s^-1